# probable transcriptional regulator (PA5189)

Organism: Pseudomonas aeruginosa PAO1
Location: Cytoplasmic
General function: regulation of transcription, DNA-templated
Specific function: sequence-specific DNA binding transcription factor activity

## Gene Ontology
Function: sequence-specific DNA binding transcription factor activity
Process: regulation of transcription, DNA-templated